# KCNJ3
Organism: Homo sapiens
Identifier: P48549
Protein name: G protein-activated inward rectifier potassium channel 1

Regulation collected from pathway and interaction resources:
GNB2 (Guanine nucleotide-binding protein G(I)/G(S)/G(T) subunit beta-2) activates KCNJ3 [CA1; PMID 2433589, 8145826]
PRKACA (cAMP-dependent protein kinase catalytic subunit alpha) inhibits KCNJ3 [KEGG, PhosphoSite, SIGNOR, iPTMnet; PMID 19151997]
Signalling regulators without a cited paper, each activates KCNJ3: GNAI1, GNB5 [KEGG]; GTPBP1 [Wang]
Signalling regulators without a cited paper, each inhibits KCNJ3: TUBB4A [Wang]
E2F4 (Transcription factor E2F4) regulates transcription of KCNJ3 [HTRIdb; PMID 17531812]
Phosphorylation at Ser385 by PRKACA [PhosphoSite, SIGNOR; PMID 19151997]
Binding partners, no direction known: KCNJ5 [BioGRID, HINT, HPRD; PMID 9108307, 33961781, 11741896, 9765280, 9891030]; KCNJ6 [HPRD, InnateDB; PMID 8929423, 9023358, 12297500]

Intercellular roles and location: cell surface, extracellular, ion channel, peripheral, receptor, transmembrane, transporter